Increase, transcription of the dopamine transporter (SLC6A3) gene leads to Increase, Dopaminergic activity
Key event relationship 3670, AOP-Wiki
Upstream event: Increase, transcription of the dopamine transporter (SLC6A3) gene
Downstream event: Increase, Dopaminergic activity

Part of:
- Behavioral abnormalities due to increased expression of dopamine transporter and receptor-related genes (AOP 611)